One subsystem of Ankrah2021 - Genome scale metabolic model of Drosophila gut microbe Lactobacillus plantarum (BioModels MODEL2002040006), a genome-scale metabolic model of Lactiplantibacillus plantarum: 18 reactions and 23 genes.

1. Methionyl-tRNA synthetase, EC 6.1.1.10
   ATP + L-Methionine + tRNA(Met) → AMP + H+ + L-Methionyl-tRNA (Met) + Diphosphate  (cytoplasm)
   Genes: LpDm1_0725

2. Lysyl-tRNA synthetase, EC 6.1.1.6
   ATP + L-Lysine + tRNA(Lys) → AMP + H+ + L-Lysine-tRNA (Lys) + Diphosphate  (cytoplasm)
   Genes: LpDm1_3126

3. Arginyl-tRNA synthetase, EC 6.1.1.19
   L-Arginine + ATP + tRNA(Arg) → AMP + L-Arginyl-tRNA(Arg) + H+ + Diphosphate  (cytoplasm)
   Genes: LpDm1_0050

4. Asparaginyl-tRNA synthetase, EC 6.1.1.22
   L-Asparagine + ATP + tRNA(Asn) → AMP + L-Asparaginyl-tRNA(Asn) + H+ + Diphosphate  (cytoplasm)
   Genes: LpDm1_2780 or LpDm1_1558

5. Alanyl-tRNA synthetase, EC 6.1.1.7
   L-Alanine + ATP + tRNA(Ala) → L-Alanyl-tRNA(Ala) + AMP + Diphosphate  (cytoplasm)
   Genes: LpDm1_2317

6. Aspartyl-tRNA synthetase, EC 6.1.1.12
   L-Aspartate + ATP + tRNA(Asp) → AMP + L-Aspartyl-tRNA(Asp) + Diphosphate  (cytoplasm)
   Genes: LpDm1_0231

7. Cysteinyl-tRNA synthetase, EC 6.1.1.16
   ATP + L-Cysteine + tRNA(Cys) → AMP + L-Cysteinyl-tRNA(Cys) + Diphosphate  (cytoplasm)
   Genes: LpDm1_0843

8. Glycyl-tRNA synthetase, EC 6.1.1.14
   ATP + Glycine + tRNA(Gly) → AMP + Glycyl-tRNA(Gly) + Diphosphate  (cytoplasm)
   Genes: LpDm1_0216 and LpDm1_0217

9. Histidyl-tRNA synthetase, EC 6.1.1.21
   ATP + L-Histidine + tRNA(His) → AMP + L-Histidyl-tRNA(His) + Diphosphate  (cytoplasm)
   Genes: LpDm1_2273 or LpDm1_0232

10. Isoleucyl-tRNA synthetase, EC 6.1.1.5
   ATP + L-Isoleucine + tRNA(Ile) → AMP + L-Isoleucyl-tRNA(Ile) + Diphosphate  (cytoplasm)
   Genes: LpDm1_1486

11. Leucyl-tRNA synthetase, EC 6.1.1.4
   ATP + L-Leucine + tRNA(Leu) → AMP + L-Leucyl-tRNA(Leu) + Diphosphate  (cytoplasm)
   Genes: LpDm1_0104

12. Phenylalanyl-tRNA synthetase, EC 6.1.1.20
   ATP + L-Phenylalanine + tRNA(Phe) → AMP + L-Phenylalanyl-tRNA(Phe) + Diphosphate  (cytoplasm)
   Genes: LpDm1_0120 and LpDm1_0119

13. Prolyl-tRNA synthetase, EC 6.1.1.15
   ATP + L-Proline + tRNA(Pro) → AMP + Diphosphate + L-Prolyl-tRNA(Pro)  (cytoplasm)
   Genes: LpDm1_0275

14. Seryl-tRNA synthetase, EC 6.1.1.11
   ATP + L-Serine + tRNA(Ser) → AMP + Diphosphate + L-Seryl-tRNA(Ser)  (cytoplasm)
   Genes: LpDm1_0441 or LpDm1_0754

15. Threonyl-tRNA synthetase, EC 6.1.1.3
   ATP + L-Threonine + tRNA(Thr) → AMP + Diphosphate + L-Threonyl-tRNA(Thr)  (cytoplasm)
   Genes: LpDm1_1924

16. Tryptophanyl-tRNA synthetase, EC 6.1.1.2
   ATP + tRNA(Trp) + L-Tryptophan → AMP + Diphosphate + L-Tryptophanyl-tRNA(Trp)  (cytoplasm)
   Genes: LpDm1_0706

17. Tyrosyl-tRNA synthetase, EC 6.1.1.1
   ATP + tRNA(Tyr) + L-Tyrosine → AMP + Diphosphate + L-Tyrosyl-tRNA(Tyr)  (cytoplasm)
   Genes: LpDm1_0462

18. Valyl-tRNA synthetase, EC 6.1.1.9
   ATP + tRNA(Val) + L-Valine → AMP + Diphosphate + L-Valyl-tRNA(Val)  (cytoplasm)
   Genes: LpDm1_0474

Subsystem: tRNA Charging